Candidate Homo sapiens genes, from OCR of the figure and alias matching: GEMIN2, IGLL1, TGFB3, TGFB1, TGFB2, CDH1, ZEB2

Caption: The pathway of development_microRNA-dependent inhibition of EMT. Genes identified by our method are marked with red bars. miR-200 family regulates ZEB1 and ZEB2 in the process of inhibition and induction of EMT. These interactions are also identified by our method.
Paper: Inferring microRNA and transcription factor regulatory networks in heterogeneous data. Thuc D Le, et al. BMC Bioinformatics. 2013;14:92-92. PMC3636059, F6
Pathway figure: The pathway of development_microRNA-dependent inhibition of EMT
